Pathway figure: Deficient radiation transcription response in COVID-19 patients
Paper: Deficient radiation transcription response in COVID-19 patients. Stanislav Polozov, et al. Adv Radiat Oncol. 2023 Mar 25 :101215. PMC10039784, F1
Possible Homo sapiens genes, matched automatically to the figure's text: MYC, ATM, ATR, MDM2, FAS, BAX, SIVA1, PIGS, AIFM2, IGFBP3, PTEN, BCL2, PERP, C6, CDK2, CASP8, TSC2, COP1, BID, SIAH1, CASP9, CASP3

Caption: Expression of genes belonging to the p53 signalling KEGG pathway in COVID-19 patients. Colours indicate up –(red) and down- (blue) regulation of the genes as determined by Nanopore sequencing. The intensity of the colour indicates the extent of regulation, as indicated on the scale of colour vs log2 fold change value.
